SynGO synapse annotation of Dnm3
GO-CAM causal activity model. Organism: Rattus norvegicus.
Rationale: [Fig.2: "Dynamin-3 Concentrates in Dendritic Spines and Correlates with the Presence of an Endocytic Zone"] [Fig.3: "Dynamin-3 Localizes to Spine Membrane Domains Lateral to the PSD"] Fig.4: "A Dyn3-Homer-Shank Protein Complex Couples the EZ and the PSD" Fig.5: "Oligomerization of Dynamin-3 is Required to Link the Endocytic Machinery to the PSD" Fig.6: "Endogenous Dynamin-3 is Required for Postsynaptic Positioning of the Endocytic Zone". Experimental description: - "Hippocampal neuron cultures were prepared from E18 rat embryos ..." - Overexpressed Dynamin-3; DNM3 is of rat species: "PSD-95-GFP was provided by David Bredt. EGFP tagged dynamin-1aa (Homo sapiens), dynamin-2ab (Rattus norvegicus) and dynamin-3aaa (Rattus norvegicus) were gifts from Mark McNiven"
Gene products: Dnm3

Annotated activities:
1. structural constituent of postsynapse, enabled by Dnm3 [cell-based assay, confocal microscopy, over expression analysis: PMID 17880892]
   occurs in: glutamatergic synapse (part of hippocampal formation) [PMID 17880892]